MNXR115504: enteropeptidase

Reaction: L-isoleucyl group + N(2)-L-lysino group = trypsinogen + H2O
Not balanced or not checked.
Compounds:
- L-isoleucyl group (MNXM59450; chebi:32606), C6H12NO*, charge 0, SMILES [*]C(=O)[C@@H](N)[C@@H](C)CC
- N(2)-L-lysino group (MNXM62932; chebi:32554), C6H13N2O2*, charge 0, SMILES [*]N[C@@H](CCCCN)C(=O)O
- trypsinogen (MNXM88236; metacycM:TRYPSINOGENS), C12H24N3O2*2, charge 1, SMILES [*]N[C@@H](CCCC[NH3+])C(=O)N[C@H](C([*])=O)[C@@H](C)CC
- H2O (WATER; mnx:WATER), H2O, charge 0, SMILES [H]O[H]
EC numbers: 3.4.21.9 (enteropeptidase)

The same reaction in each source database:
- MetaCyc 3.4.21.9-RXN: trypsinogen + H2O => alpha-trypsin chain 1 + alpha-trypsin chain 2
- ModelSEED rxn46394: H2O + TRYPSINOGENS = Alpha-Trypsin-Chain-2 + Alpha-trypsin-chain-1
